Phosphatidylethanolamine biosynthesis in Escherichia coli (strain SE11)

Class: Phospholipid metabolism

Sub-pathway: phosphatidylethanolamine from CDP-diacylglycerol
Step 2 of 2: Phosphatidylserine decarboxylase proenzyme, gene psd (ECSE_4460), UniProt B6I267, EC 4.1.1.65
  a 1,2-diacyl-sn-glycero-3-phospho-L-serine + H(+) = a 1,2-diacyl-sn-glycero-3-phosphoethanolamine + CO2 [RHEA:20828]
  Cofactors: pyruvate
  Location: Cell membrane; Peripheral membrane protein
  Evidence for the pathway: by sequence model
